Reaction: 1-16:1(9Z)-2-lysophosphatidylcholine + (8Z,11Z,14Z)-eicosatrienoyl-CoA = Phosphatidylcholine(16:1(9Z)/20:3(8Z,11Z,14Z)) + CoA
Not balanced or not checked.
Compounds:
- 1-16:1(9Z)-2-lysophosphatidylcholine (MNXM1091650; biggM:1agpc161)
- (8Z,11Z,14Z)-eicosatrienoyl-CoA (MNXM1104037; chebi:74264), C41H64N7O17P3S, charge -4, SMILES CCCCC/C=C\C/C=C\C/C=C\CCCCCCC(=O)SCCNC(=O)CCNC(=O)[C@H](O)C(C)(C)COP(=O)([O-])OP(=O)([O-])OC[C@H]1O[C@@H](N2C=NC3=C2N=CN=C3N)[C@H](O)[C@@H]1OP(=O)([O-])[O-]
- Phosphatidylcholine(16:1(9Z)/20:3(8Z,11Z,14Z)) (MNXM1093742; biggM:pc1619Z203n6)
- CoA (MNXM727276; chebi:57287), C21H32N7O16P3S, charge -4, SMILES CC(C)(COP(=O)([O-])OP(=O)([O-])OC[C@H]1O[C@@H](N2C=NC3=C2N=CN=C3N)[C@H](O)[C@@H]1OP(=O)([O-])[O-])[C@@H](O)C(=O)NCCC(=O)NCCS

The same reaction in each source database:
- BiGG: Coenzyme A + Phosphatidylcholine(16:1(9Z)/20:3(8Z,11Z,14Z)) = Dihomo-gamma-linolenyl coenzyme A + 1-16:1(9Z)-2-lysophosphatidylcholine

Names: 2-lysophosphatidylcholine O-acyl transferase (16:1(9Z)/20:3(8Z,11Z,14Z))

Source identifiers: BiGG LPCAT_HDE_DGLA_sn2_c
MetaNetX MNXR159259
